an N(4)-{alpha-Neu5Ac-(2->6)-beta-D-Gal-(1->4)-beta-D-GlcNAc-(1->2)-alpha-D-Man-(1->3)-[beta-D-Gal-(1->4)-6-O-sulfo-beta-D-GlcNAc-(1->3)-beta-D-Gal-(1->4)-beta-D-GlcNAc-(1->3)-beta-D-Gal-(1->4)-beta-D-GlcNAc-(1->2)-alpha-D-Man-(1->6)]-beta-D-Man-(1->4)-beta-D-GlcNAc-(1->4)-beta-D-GlcNAc}-L-asparaginyl-[protein] + CMP-N-acetyl-beta-neuraminate = an N(4)-{alpha-Neu5Ac-(2->6)-beta-D-Gal-(1->4)-beta-D-GlcNAc-(1->2)-alpha-D-Man-(1->3)-[alpha-Neu5Ac-(2->3)-beta-D-Gal-(1->4)-6-O-sulfo-beta-D-GlcNAc-(1->3)-beta-D-Gal-(1->4)-beta-D-GlcNAc-(1->3)-beta-D-Gal-(1->4)-beta-D-GlcNAc-(1->2)-alpha-D-Man-(1->6)]-beta-D-Man-(1->4)-beta-D-GlcNAc-(1->4)-beta-D-GlcNAc}-L-asparaginyl-[protein] + CMP + H(+)
Rhea reaction RHEA:82987

Left side:
- an N(4)-{alpha-Neu5Ac-(2->6)-beta-D-Gal-(1->4)-beta-D-GlcNAc-(1->2)-alpha-D-Man-(1->3)-[beta-D-Gal-(1->4)-6-O-sulfo-beta-D-GlcNAc-(1->3)-beta-D-Gal-(1->4)-beta-D-GlcNAc-(1->3)-beta-D-Gal-(1->4)-beta-D-GlcNAc-(1->2)-alpha-D-Man-(1->6)]-beta-D-Man-(1->4)-beta-D-GlcNAc-(1->4)-beta-D-GlcNAc}-L-asparaginyl-[protein]: GENERIC:20033; reactive part an N(4)-{alpha-Neu5Ac-(2->6)-beta-D-Gal-(1->4)-beta-D-GlcNAc-(1->2)-alpha-D-Man-(1->3)-[beta-D-Gal-(1->4)-6-O-sulfo-beta-D-GlcNAc-(1->3)-beta-D-Gal-(1->4)-beta-D-GlcNAc-(1->3)-beta-D-Gal-(1->4)-beta-D-GlcNAc-(1->2)-alpha-D-Man-(1->6)]-beta-D-Man-(1->4)-beta-D-GlcNAc-(1->4)-beta-D-GlcNAc}-L-Asn residue (CHEBI:232689)
- CMP-N-acetyl-beta-neuraminate [CMP-N-acetyl-β-neuraminate(2−)]: CHEBI:57812; formula C20H29N4O16P, charge -2; SMILES CC(=O)N[C@H]1[C@H]([C@H](O)[C@H](O)CO)O[C@](OP(=O)([O-])OC[C@H]2O[C@@H](n3ccc(N)nc3=O)[C@H](O)[C@@H]2O)(C(=O)[O-])C[C@@H]1O
Right side:
- an N(4)-{alpha-Neu5Ac-(2->6)-beta-D-Gal-(1->4)-beta-D-GlcNAc-(1->2)-alpha-D-Man-(1->3)-[alpha-Neu5Ac-(2->3)-beta-D-Gal-(1->4)-6-O-sulfo-beta-D-GlcNAc-(1->3)-beta-D-Gal-(1->4)-beta-D-GlcNAc-(1->3)-beta-D-Gal-(1->4)-beta-D-GlcNAc-(1->2)-alpha-D-Man-(1->6)]-beta-D-Man-(1->4)-beta-D-GlcNAc-(1->4)-beta-D-GlcNAc}-L-asparaginyl-[protein]: GENERIC:20036; reactive part an N(4)-{alpha-Neu5Ac-(2->6)-beta-D-Gal-(1->4)-beta-D-GlcNAc-(1->2)-alpha-D-Man-(1->3)-[alpha-Neu5Ac-(2->3)-beta-D-Gal-(1->4)-6-O-sulfo-beta-D-GlcNAc-(1->3)-beta-D-Gal-(1->4)-beta-D-GlcNAc-(1->3)-beta-D-Gal-(1->4)-beta-D-GlcNAc-(1->2)-alpha-D-Man-(1->6)]-beta-D-Man-(1->4)-beta-D-GlcNAc-(1->4)-beta-D-GlcNAc}-L-Asn residue (CHEBI:232691)
- CMP [cytidine 5'-monophosphate(2−)]: CHEBI:60377; formula C9H12N3O8P, charge -2; SMILES Nc1ccn([C@@H]2O[C@H](COP(=O)([O-])[O-])[C@@H](O)[C@H]2O)c(=O)n1
- H(+) [hydron]: CHEBI:15378; formula H, charge 1; SMILES [H+]
Reaction SMILES (left to right): *N[C@@H](CC(=O)N[C@@H]1O[C@H](CO)[C@@H](O[C@@H]2O[C@H](CO)[C@@H](O[C@@H]3O[C@H](CO[C@H]4O[C@H](CO)[C@@H](O)[C@H](O)[C@@H]4O[C@@H]4O[C@H](CO)[C@@H](O[C@@H]5O[C@H](CO)[C@H](O)[C@H](O[C@@H]6O[C@H](CO)[C@@H](O[C@@H]7O[C@H](CO)[C@H](O)[C@H](O[C@@H]8O[C@H](COS(=O)(=O)[O-])[C@@H](O[C@@H]9O[C@H](CO)[C@H](O)[C@H](O)[C@H]9O)[C@H](O)[C@H]8NC(C)=O)[C@H]7O)[C@H](O)[C@H]6NC(C)=O)[C@H]5O)[C@H](O)[C@H]4NC(C)=O)[C@@H](O)[C@H](O[C@H]4O[C@H](CO)[C@@H](O)[C@H](O)[C@@H]4O[C@@H]4O[C@H](CO)[C@@H](O[C@@H]5O[C@H](CO[C@]6(C(=O)[O-])C[C@H](O)[C@@H](NC(C)=O)[C@]([H])([C@H](O)[C@H](O)CO)O6)[C@H](O)[C@H](O)[C@H]5O)[C@H](O)[C@H]4NC(C)=O)[C@@H]3O)[C@H](O)[C@H]2NC(C)=O)[C@H](O)[C@H]1NC(C)=O)C(*)=O.[H][C@@]1([C@H](O)[C@H](O)CO)O[C@](OP(=O)([O-])OC[C@H]2O[C@@H](N3C=CC(N)=NC3=O)[C@H](O)[C@@H]2O)(C(=O)[O-])C[C@H](O)[C@H]1NC(C)=O>>*N[C@@H](CC(=O)N[C@@H]1O[C@H](CO)[C@@H](O[C@@H]2O[C@H](CO)[C@@H](O[C@@H]3O[C@H](CO[C@H]4O[C@H](CO)[C@@H](O)[C@H](O)[C@@H]4O[C@@H]4O[C@H](CO)[C@@H](O[C@@H]5O[C@H](CO)[C@H](O)[C@H](O[C@@H]6O[C@H](CO)[C@@H](O[C@@H]7O[C@H](CO)[C@H](O)[C@H](O[C@@H]8O[C@H](COS(=O)(=O)[O-])[C@@H](O[C@@H]9O[C@H](CO)[C@H](O)[C@H](O[C@]%10(C(=O)[O-])C[C@H](O)[C@@H](NC(C)=O)[C@]([H])([C@H](O)[C@H](O)CO)O%10)[C@H]9O)[C@H](O)[C@H]8NC(C)=O)[C@H]7O)[C@H](O)[C@H]6NC(C)=O)[C@H]5O)[C@H](O)[C@H]4NC(C)=O)[C@@H](O)[C@H](O[C@H]4O[C@H](CO)[C@@H](O)[C@H](O)[C@@H]4O[C@@H]4O[C@H](CO)[C@@H](O[C@@H]5O[C@H](CO[C@]6(C(=O)[O-])C[C@H](O)[C@@H](NC(C)=O)[C@]([H])([C@H](O)[C@H](O)CO)O6)[C@H](O)[C@H](O)[C@H]5O)[C@H](O)[C@H]4NC(C)=O)[C@@H]3O)[C@H](O)[C@H]2NC(C)=O)[C@H](O)[C@H]1NC(C)=O)C(*)=O.NC1=NC(=O)N([C@@H]2O[C@H](COP(=O)([O-])[O-])[C@@H](O)[C@H]2O)C=C1.[H+]
Status: approved, chemically balanced.
Specific form of: a beta-D-galactosyl-(1->4)-N-acetyl-beta-D-6-sulfooxy-glucosaminyl derivative + CMP-N-acetyl-beta-neuraminate = an alpha-Neu5Ac-(2->3)-beta-D-Gal-(1->4)-beta-D-GlcNAc6S derivative + CMP + H(+) (RHEA:82907)

Literature: PMID:38034954
